MNXR115555: diphospho-myo-inositol-polyphosphate diphosphohydrolase

Reaction: a pyrophosphate-containing inositol phosphate (MNXM168949) + H2O (WATER) = myo-inositol polyphosphate (MNXM8890) + phosphate (MNXM9)
Not balanced or not checked.
EC numbers: 3.6.1.52 (diphosphoinositol-polyphosphate diphosphatase)

The same reaction in each source database:
- MetaCyc 3.6.1.52-RXN: H2O + a pyrophosphate-containing inositol phosphate => phosphate + a myo-inositol-polyphosphate
- ModelSEED rxn18187 (diphospho-myo-inositol-polyphosphate diphosphohydrolase; 3.6.1.52-RXN.c; DIPP; diphosphoinositol-polyphosphate diphosphatase; diphosphoinositol-polyphosphate phosphohydrolase): H2O + Pyrophosphate-inositol-phosphates = Phosphate + Myo-inositol-polyphosphates
